Ozone (part 3 of 4)
Rattus norvegicus, Comparative Toxicogenomics Database, MeSH D010126

- [Air Pollutants results in increased abundance of [Particulate Matter co-treated with Ozone]] which results in increased expression of MIR541 mRNA (PMID 36423397)
- [Air Pollutants results in increased abundance of [Particulate Matter co-treated with Ozone]] which results in increased expression of MLH1 mRNA (PMID 36423397)
- [Ozone co-treated with Chlorine] results in decreased expression of MMP14 mRNA (PMID 18636392)
- [Particulate Matter co-treated with Ozone] results in increased activity of MMP2 protein (PMID 16081523)
- [Ozone co-treated with Chlorine] results in increased expression of MRGPRF mRNA (PMID 18636392)
- [Air Pollutants results in increased abundance of Ozone] which results in decreased expression of MSLN mRNA (PMID 37871705)
- [Air Pollutants results in increased abundance of Ozone] which results in increased expression of MT1 mRNA (PMID 31520820)
- Metyrapone inhibits the reaction [[Air Pollutants results in increased abundance of Ozone] which results in increased expression of MT1 mRNA] (PMID 31520820)
- Metyrapone inhibits the reaction [Ozone results in increased expression of MT1 mRNA] (PMID 27037194)
- [Ozone co-treated with Particulate Matter] results in increased expression of MT1A mRNA (PMID 23805001)
- [Ozone co-treated with Particulate Matter] results in increased expression of MT2A mRNA (PMID 23805001)
- [Ozone co-treated with Chlorine] results in increased expression of MTNR1A mRNA (PMID 18636392)
- [Coconut Oil co-treated with Ozone] results in decreased expression of MTOR mRNA (PMID 33217375)
- [Olive Oil co-treated with Ozone] results in decreased expression of MTOR mRNA (PMID 33217375)
- [[Air Pollutants results in increased abundance of Ozone] which co-treated with Dietary Fats] results in decreased expression of MVD mRNA (PMID 36412511)
- [Ozone co-treated with Chlorine] results in decreased expression of MVP mRNA (PMID 18636392)
- [Air Pollutants results in increased abundance of Ozone] which results in decreased expression of MXRA8 mRNA (PMID 37871705)
- [Ozone co-treated with Chlorine] results in increased expression of MYCS mRNA (PMID 18636392)
- [Ozone co-treated with Chlorine] affects the expression of MYO1B mRNA (PMID 18636392)
- Mifepristone inhibits the reaction [Ozone results in increased expression of NAGLU protein] (PMID 29247675)
- [Air Pollutants results in increased abundance of Ozone] which results in decreased expression of NDRG1 mRNA (PMID 37871705)
- [Ozone co-treated with Chlorine] results in increased expression of NELL1 mRNA (PMID 18636392)
- [Ozone co-treated with Chlorine] results in increased expression of NELL2 mRNA (PMID 18636392)
- [Air Pollutants results in increased abundance of [Particulate Matter co-treated with Ozone]] which results in increased expression of NFE2L2 mRNA (PMID 36423397)
- [Ozone co-treated with Chlorine] affects the expression of NFKBIA mRNA (PMID 18636392)
- [Air Pollutants results in increased abundance of Ozone] which results in increased expression of NGF mRNA (PMID 21075861)
- [Air Pollutants results in increased abundance of Ozone] which results in increased expression of NGF protein (PMID 21075861)
- [Ozone co-treated with Chlorine] results in decreased expression of NME2 mRNA (PMID 18636392)
- [Ozone co-treated with Chlorine] results in increased expression of NOS1 mRNA (PMID 18636392)
- Dexamethasone inhibits the reaction [Ozone results in increased expression of NOS2 mRNA] (PMID 8666049)
- Endotoxins inhibits the reaction [Ozone results in increased expression of NOS2 mRNA] (PMID 8652180)
- Endotoxins inhibits the reaction [Ozone results in increased expression of NOS2 protein] (PMID 8652180)
- Endotoxins inhibits the reaction [[Ozone results in increased expression of NOS2 protein] which results in increased chemical synthesis of Nitric Oxide] (PMID 8652180)
- [Ozone co-treated with Particulate Matter] results in increased expression of NOS2 protein (PMID 23968387)
- [Ozone results in increased expression of NOS2 protein] which results in increased chemical synthesis of Nitric Oxide (PMID 10022268, 7705308, 8652180)
- [Particulate Matter co-treated with Ozone] results in increased expression of NOS2 mRNA (PMID 24136897)
- pyrrolidine dithiocarbamic acid inhibits the reaction [Ozone results in increased expression of NOS2 protein] (PMID 9788894)
- pyrrolidine dithiocarbamic acid inhibits the reaction [[Ozone results in increased expression of NOS2 protein] which results in increased chemical synthesis of Nitric Oxide] (PMID 9788894)
- [Ozone co-treated with Chlorine] affects the expression of NPPC mRNA (PMID 18636392)
- [Ozone co-treated with Chlorine] results in increased expression of NPTXR mRNA (PMID 18636392)
- [Air Pollutants results in increased abundance of [Particulate Matter co-treated with Ozone]] which results in increased expression of NQO1 mRNA (PMID 36423397)
- [Air Pollutants results in increased abundance of Ozone] which results in decreased expression of NR0B2 mRNA (PMID 36412511)
- [Air Pollutants results in increased abundance of Ozone] which results in decreased expression of NR1H4 mRNA (PMID 36412511)
- [Ozone co-treated with Chlorine] affects the expression of NR2C2 mRNA (PMID 18636392)
- [Ozone co-treated with Chlorine] results in increased expression of NR2F1 mRNA (PMID 18636392)
- [Air Pollutants results in increased abundance of Ozone] which results in decreased expression of NR3C1 mRNA (PMID 37047376)
- [Air Pollutants results in increased abundance of Ozone] which results in decreased expression of NR3C2 mRNA (PMID 37047376)
- [Ozone co-treated with Chlorine] results in decreased expression of NR3C2 mRNA (PMID 18636392)
- [Ozone co-treated with Chlorine] affects the expression of NR4A1 mRNA (PMID 18636392)
- [Ozone co-treated with Chlorine] results in decreased expression of NR4A3 mRNA (PMID 18636392)
- [Ozone co-treated with Chlorine] results in increased expression of NRP2 mRNA (PMID 18636392)
- [Ozone co-treated with Chlorine] affects the expression of NRXN1 mRNA (PMID 18636392)
- [Ozone co-treated with Chlorine] affects the expression of NRXN2 mRNA (PMID 18636392)
- [Ozone co-treated with Chlorine] affects the expression of NTRK1 mRNA (PMID 18636392)
- [Ozone co-treated with Chlorine] affects the expression of NTSR2 mRNA (PMID 18636392)
- [Ozone co-treated with Chlorine] results in decreased expression of ODC1 mRNA (PMID 18636392)
- [Air Pollutants results in increased abundance of [Particulate Matter co-treated with Ozone]] which results in decreased methylation of OGG1 gene (PMID 36423397)
- [Air Pollutants results in increased abundance of [Particulate Matter co-treated with Ozone]] which results in increased expression of OGG1 mRNA (PMID 36423397)
- [Ozone co-treated with Vehicle Emissions] results in increased expression of OLR1 protein (PMID 20980218)
- [Ozone co-treated with Chlorine] affects the expression of OPRK1 mRNA (PMID 18636392)
- [Ozone co-treated with Chlorine] results in increased expression of OR7D11 mRNA (PMID 18636392)
- [Air Pollutants results in increased abundance of Ozone] which results in increased expression of ORM1 mRNA (PMID 33317425)
- [Air Pollutants results in increased abundance of Ozone] which results in increased expression of ORM1 protein (PMID 33317425)
- [Ozone co-treated with gardenoside] affects the expression of P2RX3 mRNA (PMID 29620177)
- [Ozone co-treated with gardenoside] affects the expression of P2RX3 protein (PMID 29620177)
- [Air Pollutants results in increased abundance of Ozone] which results in decreased expression of P2RX7 protein (PMID 34790285)
- [Air Pollutants results in increased abundance of Ozone] which results in increased expression of P2RX7 mRNA (PMID 34790285)
- [Ozone co-treated with gardenoside] affects the expression of P2RX7 mRNA (PMID 29620177)
- [Ozone co-treated with gardenoside] affects the expression of P2RX7 protein (PMID 29620177)
- [Ozone co-treated with Chlorine] results in decreased expression of PAK1 mRNA (PMID 18636392)
- [Ozone co-treated with Chlorine] results in decreased expression of PBSN mRNA (PMID 18636392)
- [Air Pollutants results in increased abundance of Ozone] which results in decreased expression of PCK1 mRNA (PMID 36412511)
- [Air Pollutants results in increased abundance of Ozone] which affects the expression of PCK2 mRNA (PMID 37088303)
- [[Air Pollutants results in increased abundance of Ozone] which co-treated with Metyrapone] results in decreased expression of PCK2 mRNA (PMID 37088303)
- acetovanillone inhibits the reaction [Ozone results in increased expression of PCNA protein] (PMID 9517619)
- Dexamethasone inhibits the reaction [Ozone results in increased expression of PCNA protein] (PMID 9517619)
- [Ozone co-treated with Chlorine] affects the expression of PCNA mRNA (PMID 18636392)
- [Ozone co-treated with Chlorine] affects the expression of PCSK7 mRNA (PMID 18636392)
- [Ozone co-treated with Chlorine] affects the expression of PDAP1 mRNA (PMID 18636392)
- [Ozone co-treated with Chlorine] results in increased expression of PDE4D mRNA (PMID 18636392)
- [Ozone co-treated with Chlorine] affects the expression of PDGFRB mRNA (PMID 18636392)
- [Ozone co-treated with Chlorine] results in decreased expression of PDIA4 mRNA (PMID 18636392)
- [Fish Oils co-treated with Ozone] results in increased expression of PDK4 mRNA (PMID 33217375)
- [Olive Oil co-treated with Ozone] results in increased expression of PDK4 mRNA (PMID 33217375)
- [Ozone co-treated with Chlorine] results in decreased expression of PDLIM1 mRNA (PMID 18636392)
- [Ozone co-treated with Chlorine] results in increased expression of PFKFB4 mRNA (PMID 18636392)
- [Ozone co-treated with Chlorine] results in decreased expression of PGAP2 mRNA (PMID 18636392)
- [[Air Pollutants results in increased abundance of Ozone] which co-treated with Metyrapone] results in increased expression of PGK1 mRNA (PMID 37088303)
- [Air Pollutants results in increased abundance of Ozone] which results in increased expression of PGK1 mRNA (PMID 37088303)
- [Ozone co-treated with Chlorine] results in increased expression of PHB1 mRNA (PMID 18636392)
- [Ozone co-treated with Chlorine] affects the expression of PI4KA mRNA (PMID 18636392)
- [Air Pollutants results in increased abundance of Ozone] which results in decreased expression of PID1 mRNA (PMID 37871705)
- [Air Pollutants results in increased abundance of Ozone] which results in increased expression of PIK3R1 mRNA (PMID 37088303)
- [Ozone co-treated with Chlorine] results in increased expression of PLA2G2C mRNA (PMID 18636392)
- [Ozone co-treated with Chlorine] results in decreased expression of PLAT mRNA (PMID 18636392)
- [Ozone co-treated with Chlorine] results in decreased expression of PLEC mRNA (PMID 18636392)
- [Ozone co-treated with Chlorine] results in decreased expression of PLPP1 mRNA (PMID 18636392)
- [Ozone co-treated with Chlorine] results in decreased expression of PMP22 mRNA (PMID 18636392)
- [Ozone co-treated with Chlorine] results in increased expression of PNLIP mRNA (PMID 18636392)
- [Air Pollutants results in increased abundance of Ozone] which results in decreased expression of PPARA mRNA (PMID 36412511)
- [[Air Pollutants results in increased abundance of Ozone] which co-treated with Dietary Fats] results in increased expression of PPARG mRNA (PMID 36412511)
- Fish Oils inhibits the reaction [Ozone results in increased expression of PPARG mRNA] (PMID 29329427)
- Coconut Oil affects the reaction [Ozone affects the expression of PPARGC1A mRNA] (PMID 33217375)
- [Ozone co-treated with Fructose] results in decreased expression of PPARGC1A mRNA (PMID 23968387)
- [Particulate Matter co-treated with Ozone co-treated with Fructose] results in decreased expression of PPARGC1A mRNA (PMID 23968387)
- [Ozone co-treated with Chlorine] results in decreased expression of PPP2CA mRNA (PMID 18636392)
- [Ozone co-treated with Chlorine] results in decreased expression of PPP2CB mRNA (PMID 18636392)
- [Ozone co-treated with Chlorine] results in decreased expression of PRDX2 mRNA (PMID 18636392)
- [[Air Pollutants results in increased abundance of Ozone] which co-treated with Dietary Fats] results in decreased expression of PRKAA1 mRNA (PMID 36412511)
- [Air Pollutants results in increased abundance of Ozone] which results in increased expression of PRKCG mRNA (PMID 37088303)
- [Ozone co-treated with Chlorine] results in decreased expression of PRMT1 mRNA (PMID 18636392)
- [Ozone co-treated with Chlorine] results in decreased expression of PSMA1 mRNA (PMID 18636392)
- [Ozone co-treated with Chlorine] results in decreased expression of PSMA2 mRNA (PMID 18636392)
- [Ozone co-treated with Chlorine] affects the expression of PSMA3L mRNA (PMID 18636392)
- [Ozone co-treated with Chlorine] results in decreased expression of PSMA4 mRNA (PMID 18636392)
- [Ozone co-treated with Chlorine] results in decreased expression of PSMB3 mRNA (PMID 18636392)
- [Ozone co-treated with Chlorine] affects the expression of PSMB4 mRNA (PMID 18636392)
- [Ozone co-treated with Chlorine] results in decreased expression of PSMB6 mRNA (PMID 18636392)
- [Ozone co-treated with Chlorine] results in decreased expression of PSMB8 mRNA (PMID 18636392)
- [Ozone co-treated with Chlorine] results in decreased expression of PSMC1 mRNA (PMID 18636392)
- [Ozone co-treated with Chlorine] results in decreased expression of PSMC2 mRNA (PMID 18636392)
- [Ozone co-treated with Chlorine] affects the expression of PSMC4 mRNA (PMID 18636392)
- [Ozone co-treated with Chlorine] affects the expression of PSMC5 mRNA (PMID 18636392)
- [Ozone co-treated with Chlorine] affects the expression of PTAFR mRNA (PMID 18636392)
- [Ozone co-treated with Particulate Matter] results in increased expression of PTGS2 mRNA (PMID 23805001)
- [Ozone co-treated with Chlorine] results in increased expression of PTN mRNA (PMID 18636392)
- [Air Pollutants results in increased abundance of Ozone] which results in increased expression of PTPN1 mRNA (PMID 37088303)
- [Ozone co-treated with Chlorine] results in decreased expression of PTPN11 mRNA (PMID 18636392)
- [Ozone co-treated with Chlorine] affects the expression of PTPN7 mRNA (PMID 18636392)
- [Ozone co-treated with Chlorine] affects the expression of PTPRR mRNA (PMID 18636392)
- [Ozone co-treated with Chlorine] affects the expression of RAB15 mRNA (PMID 18636392)
- [Ozone co-treated with Chlorine] affects the expression of RAB1A mRNA (PMID 18636392)
- [Ozone co-treated with Chlorine] results in decreased expression of RAB2 mRNA (PMID 18636392)
- [Air Pollutants results in increased abundance of Ozone] which results in decreased expression of RAB31 mRNA (PMID 37871705)
- [Ozone co-treated with Chlorine] results in increased expression of RAB3B mRNA (PMID 18636392)
- [Ozone co-treated with Chlorine] results in increased expression of RAB3D mRNA (PMID 18636392)
- [Ozone co-treated with Chlorine] results in decreased expression of RAB4A mRNA (PMID 18636392)
- [Air Pollutants results in increased abundance of [Particulate Matter co-treated with Ozone]] which affects the expression of RAD51 mRNA (PMID 36423397)
- [Air Pollutants results in increased abundance of [Particulate Matter co-treated with Ozone]] which results in increased methylation of RAD51 gene (PMID 36423397)
- [Ozone co-treated with Chlorine] affects the expression of RALA mRNA (PMID 18636392)
- [Ozone co-treated with Chlorine] results in increased expression of RALGDS mRNA (PMID 18636392)
- [Ozone co-treated with Chlorine] results in decreased expression of RASA1 mRNA (PMID 18636392)
- [Air Pollutants results in increased abundance of [Particulate Matter co-treated with Ozone]] which results in increased expression of RELA mRNA (PMID 36423397)
- [Ozone co-treated with Oxygen] inhibits the reaction [[Desoxycorticosterone Acetate co-treated with Sodium Chloride] results in decreased expression of REN protein] (PMID 26550192)
- [Air Pollutants results in increased abundance of Ozone] which results in increased expression of RETN mRNA (PMID 37088303)
- [Olive Oil co-treated with Ozone] results in decreased expression of RETN mRNA (PMID 33217375)
- [Ozone co-treated with Chlorine] results in increased expression of RIMS1 mRNA (PMID 18636392)
- [Ozone co-treated with Chlorine] results in decreased expression of RIN1 mRNA (PMID 18636392)
- [Ozone co-treated with Chlorine] results in decreased expression of RNPEP mRNA (PMID 18636392)
- [Ozone co-treated with Chlorine] results in decreased expression of RPL10 mRNA (PMID 18636392)
- [Ozone co-treated with Chlorine] affects the expression of RPL11 mRNA (PMID 18636392)
- [Ozone co-treated with Chlorine] results in decreased expression of RPL12 mRNA (PMID 18636392)
- [Ozone co-treated with Chlorine] results in decreased expression of RPL13 mRNA (PMID 18636392)
- [Ozone co-treated with Chlorine] results in decreased expression of RPL21 mRNA (PMID 18636392)
- [Ozone co-treated with Chlorine] results in decreased expression of RPL36AL mRNA (PMID 18636392)
- [Air Pollutants results in increased abundance of Ozone] which results in increased expression of RPLP2 mRNA (PMID 37088303)
- [Ozone co-treated with Chlorine] results in decreased expression of RPS11 mRNA (PMID 18636392)
- [Ozone co-treated with Chlorine] results in decreased expression of RPS12 mRNA (PMID 18636392)
- [Ozone co-treated with Chlorine] results in decreased expression of RPS17 mRNA (PMID 18636392)
- [Ozone co-treated with Chlorine] affects the expression of RPS19 mRNA (PMID 18636392)
- [Ozone co-treated with Chlorine] results in decreased expression of RPS29 mRNA (PMID 18636392)
- [Ozone co-treated with Chlorine] results in decreased expression of RPS4X mRNA (PMID 18636392)
- [Air Pollutants results in increased abundance of Ozone] which results in decreased expression of RTN1 mRNA (PMID 37871705)
- [Ozone co-treated with Chlorine] results in decreased expression of S1PR2 mRNA (PMID 18636392)
- [Air Pollutants results in increased abundance of [Particulate Matter co-treated with Ozone]] which results in increased expression of SCGB1A1 protein (PMID 36423397)
- [Ozone co-treated with Chlorine] affects the expression of SCN2B mRNA (PMID 18636392)
- [Ozone co-treated with Chlorine] results in increased expression of SCN4A mRNA (PMID 18636392)
- [Ozone co-treated with Chlorine] affects the expression of SCP2 mRNA (PMID 18636392)
- [Ozone co-treated with Chlorine] results in increased expression of SCTR mRNA (PMID 18636392)
- [Ozone co-treated with Chlorine] results in increased expression of SELP mRNA (PMID 18636392)
- [Air Pollutants results in increased abundance of Ozone] which results in increased expression of SERPINA1 mRNA (PMID 33317425)
- [Ozone co-treated with Chlorine] results in decreased expression of SERPINB5 mRNA (PMID 18636392)
- [[Air Pollutants results in increased abundance of Ozone] which co-treated with Metyrapone] results in increased expression of SERPINE1 mRNA (PMID 37088303)
- [Air Pollutants results in increased abundance of Ozone] which results in increased expression of SERPINE1 mRNA (PMID 37088303)
- [Coconut Oil co-treated with Ozone] results in increased expression of SERPINE1 mRNA (PMID 33217375)
- [Fish Oils co-treated with Ozone] results in increased expression of SERPINE1 mRNA (PMID 33217375)
- [Ozone co-treated with Chlorine] affects the expression of SERPINE1 mRNA (PMID 18636392)
- [Air Pollutants results in increased abundance of Ozone] which results in increased expression of SGK1 mRNA (PMID 31520820)
- Metyrapone inhibits the reaction [[Air Pollutants results in increased abundance of Ozone] which results in increased expression of SGK1 mRNA] (PMID 31520820)
- [Ozone co-treated with Chlorine] results in increased expression of SGK1 mRNA (PMID 18636392)
- [[Air Pollutants results in increased abundance of Ozone] which co-treated with Metyrapone] results in increased expression of SHC1 mRNA (PMID 37088303)
- [Air Pollutants results in increased abundance of Ozone] which results in increased expression of SHC1 mRNA (PMID 37088303)
- [Ozone co-treated with Chlorine] results in decreased expression of SIRPA mRNA (PMID 18636392)
- [Air Pollutants results in increased abundance of Ozone] which results in decreased expression of SLC10A1 mRNA (PMID 36412511)
- [Ozone co-treated with Chlorine] affects the expression of SLC10A1 mRNA (PMID 18636392)
- [Ozone co-treated with Chlorine] results in increased expression of SLC14A2 mRNA (PMID 18636392)
- [Ozone co-treated with Chlorine] results in increased expression of SLC15A1 mRNA (PMID 18636392)
- [Ozone co-treated with Chlorine] results in decreased expression of SLC15A4 mRNA (PMID 18636392)
- [Ozone co-treated with Chlorine] results in increased expression of SLC16A1 mRNA (PMID 18636392)
- [Ozone co-treated with Chlorine] results in decreased expression of SLC17A1 mRNA (PMID 18636392)
- [Ozone co-treated with Chlorine] results in increased expression of SLC18A1 mRNA (PMID 18636392)
- [Ozone co-treated with Chlorine] affects the expression of SLC1A6 mRNA (PMID 18636392)
- [Ozone co-treated with Chlorine] results in increased expression of SLC22A1 mRNA (PMID 18636392)
- [Ozone co-treated with Chlorine] results in increased expression of SLC22A2 mRNA (PMID 18636392)
- [Air Pollutants results in increased abundance of Ozone] which affects the expression of SLC2A1 mRNA (PMID 37088303)
- [Ozone co-treated with Chlorine] results in decreased expression of SLC4A2 mRNA (PMID 18636392)
- [Ozone co-treated with Chlorine] results in increased expression of SLC6A12 mRNA (PMID 18636392)
- [Ozone co-treated with Chlorine] results in increased expression of SLC6A15 mRNA (PMID 18636392)
- [Ozone co-treated with Chlorine] results in decreased expression of SLC6A9 mRNA (PMID 18636392)
- [Ozone co-treated with Chlorine] results in decreased expression of SLC7A1 mRNA (PMID 18636392)
- [Ozone co-treated with Chlorine] results in increased expression of SLC9A2 mRNA (PMID 18636392)
- [Ozone co-treated with Chlorine] affects the expression of SLCO1A1 mRNA (PMID 18636392)
- [Ozone co-treated with Chlorine] results in increased expression of SLCO1A4 mRNA (PMID 18636392)
- [Ozone co-treated with Chlorine] results in decreased expression of SMAD1 mRNA (PMID 18636392)
- [Air Pollutants results in increased abundance of Ozone] which results in decreased expression of SMAD3 mRNA (PMID 37871705)
- [Ozone co-treated with Chlorine] results in decreased expression of SMN1 mRNA (PMID 18636392)
- [Air Pollutants results in increased abundance of Ozone] which results in decreased expression of SNAI1 mRNA (PMID 37871705)
- [Ozone co-treated with Chlorine] results in increased expression of SNAP25 mRNA (PMID 18636392)
- Ozone inhibits the reaction [[Peptidoglycan co-treated with Polysaccharides] results in decreased activity of SOD1 protein] (PMID 23911887)
- [Air Pollutants results in increased abundance of Ozone] which results in increased expression of SOD2 protein (PMID 24967006)
- [Dietary Fats co-treated with Ozone] results in increased expression of SOD2 mRNA (PMID 34299170)
- [Ozone co-treated with Chlorine] affects the expression of SPON1 mRNA (PMID 18636392)
- [[Air Pollutants results in increased abundance of Ozone] which co-treated with Dietary Fats] results in decreased expression of SQLE mRNA (PMID 36412511)
- Ozone inhibits the reaction [Fish Oils results in increased expression of SREBF2 mRNA] (PMID 33217375)
- [Ozone co-treated with Chlorine] affects the expression of SSRP1 mRNA (PMID 18636392)
- [Ozone co-treated with Chlorine] results in increased expression of SST mRNA (PMID 18636392)
- [Ozone co-treated with Chlorine] affects the expression of SSTR3 mRNA (PMID 18636392)
- [Ozone co-treated with Chlorine] affects the expression of STX1B mRNA (PMID 18636392)
- [Ozone co-treated with Chlorine] affects the expression of STX5A mRNA (PMID 18636392)
- [Ozone co-treated with Chlorine] affects the expression of STX6 mRNA (PMID 18636392)
- [Ozone co-treated with Chlorine] affects the expression of SULT1B1 mRNA (PMID 18636392)
- [Ozone co-treated with Chlorine] results in increased expression of SV2B mRNA (PMID 18636392)
- [Ozone co-treated with Chlorine] results in increased expression of SYP mRNA (PMID 18636392)
- [Ozone co-treated with Chlorine] results in decreased expression of SYT11 mRNA (PMID 18636392)
- [Ozone co-treated with Chlorine] results in increased expression of SYT2 mRNA (PMID 18636392)
- [Ozone co-treated with Chlorine] results in increased expression of SYT4 mRNA (PMID 18636392)
- [Ozone co-treated with Chlorine] affects the expression of TACR2 mRNA (PMID 18636392)
- [Ozone co-treated with Chlorine] results in decreased expression of TAP2 mRNA (PMID 18636392)
- [Ozone co-treated with Chlorine] results in increased expression of TBXA2R mRNA (PMID 18636392)
- [Air Pollutants results in increased abundance of Ozone] which results in decreased expression of TF protein (PMID 33317425)
- [Ozone co-treated with Chlorine] results in decreased expression of TFRC mRNA (PMID 18636392)
- [Ozone co-treated with Nitrogen Dioxide] results in increased expression of TGFB1 mRNA (PMID 10986008)
- [Ozone co-treated with Chlorine] affects the expression of TGFBR1 mRNA (PMID 18636392)
- [Ozone co-treated with Chlorine] results in decreased expression of TIMP1 mRNA (PMID 18636392)
- [Ozone co-treated with Chlorine] affects the expression of TK1 mRNA (PMID 18636392)
- [Coconut Oil co-treated with Ozone] results in decreased expression of TLR4 mRNA (PMID 33217375)
- [[Air Pollutants results in increased abundance of Ozone] which co-treated with Dietary Fats] results in increased expression of TNF mRNA (PMID 36412511)
- [Air Pollutants results in increased abundance of [Particulate Matter co-treated with Ozone]] which results in increased expression of TNF mRNA (PMID 36423397)
- Fish Oils promotes the reaction [Ozone results in increased expression of and results in increased secretion of TNF protein] (PMID 29329427)
- Insulin promotes the reaction [Ozone inhibits the reaction [Streptozocin results in increased expression of TNF mRNA]] (PMID 26614261)
